Pathway figure: Flavonoid biosynthesis pathway in R
Paper: Metabolome and transcriptome analyses for explore heat stress responses and adaptation mechanisms in Rhododendron henanense subsp. lingbaoense. Yonghui Li, et al. BMC Plant Biol. 2025;25(NA). PMC11877896, F8
Candidate Homo sapiens genes, from OCR of the figure and alias matching: ITGA9, LYST, HSPG2, PLCE1, PLCZ1, PLCB1, PLCB2, PLCB3, PLCB4, PLCD1, PLCD3, PLCD4, PLCG1, PLCG2, RHCE, FIP1L1

Caption: Flavonoid biosynthesis pathway in R. henanense subsp. Lingbaoense. The heatmaps were drawn according to the FPKM values from the transcriptome datasets. Columns and rows in the heatmap represent samples and genes, respectively. The color scale indicates fold changes (Log2) in gene expression. chalcone synthase (CHS), flavanone 3-hydroxylase (F3H), flavonol synthase (FLS)
